RHEA:61716: ABC-type D-galactofuranose transporter

Enzyme classification: EC 7.5.2.9, ABC-type D-galactofuranose transporter
Equation: D-galactofuranose(out) + ATP + H2O = D-galactofuranose(in) + ADP + phosphate + H(+)
Left side:
- D-galactofuranose (outside): CHEBI:143624; formula C6H12O6, charge 0; SMILES OC[C@@H](O)[C@@H]1OC(O)[C@H](O)[C@H]1O
- ATP [ATP(4−)]: CHEBI:30616; formula C10H12N5O13P3, charge -4; SMILES Nc1ncnc2c1ncn2[C@@H]1O[C@H](COP(=O)([O-])OP(=O)([O-])OP(=O)([O-])[O-])[C@@H](O)[C@H]1O
- H2O [water]: CHEBI:15377; formula H2O, charge 0; SMILES O
Right side:
- D-galactofuranose (inside): CHEBI:143624; formula C6H12O6, charge 0; SMILES OC[C@@H](O)[C@@H]1OC(O)[C@H](O)[C@H]1O
- ADP [ADP(3−)]: CHEBI:456216; formula C10H12N5O10P2, charge -3; SMILES Nc1ncnc2c1ncn2[C@@H]1O[C@H](COP(=O)([O-])OP(=O)([O-])[O-])[C@@H](O)[C@H]1O
- phosphate [hydrogenphosphate]: CHEBI:43474; formula HO4P, charge -2; SMILES O=P([O-])([O-])O
- H(+) [hydron]: CHEBI:15378; formula H, charge 1; SMILES [H+]
Reaction SMILES (left to right): [H][C@@]1([C@H](O)CO)OC(O)[C@H](O)[C@H]1O.NC1=NC=NC2=C1N=CN2[C@@H]1O[C@H](COP(=O)([O-])OP(=O)([O-])OP(=O)([O-])[O-])[C@@H](O)[C@H]1O.[H]O[H]>>[H][C@@]1([C@H](O)CO)OC(O)[C@H](O)[C@H]1O.NC1=NC=NC2=C1N=CN2[C@@H]1O[C@H](COP(=O)([O-])OP(=O)([O-])[O-])[C@@H](O)[C@H]1O.O=P([O-])([O-])O.[H+]
Status: approved, transport across a membrane, chemically balanced.
Gene Ontology function: GO:0103116 ABC-type D-galactofuranose transporter
Cross-references: MetaCyc TRANS-RXN-333

Enzymes curated in Swiss-Prot (2 proteins, 2 organisms):
- Escherichia coli (strain K12): ytfR, Galactofuranose transporter ATP-binding protein YtfR (Q6BEX0; curator inference; PMID:19744923)
- Escherichia coli O157:H7: ytfR, Galactofuranose transporter ATP-binding protein YtfR (P63299; by similarity)

Literature: PMID:19744923
